Reaction: (E)-4-coumarate [side 1] = (E)-4-coumarate [side 2]
Mass and charge balanced. Transport between compartments.
Compounds:
- (E)-4-coumarate (MNXM1370019; chebi:12876), C9H7O3, charge -1, SMILES O=C([O-])/C=C/C1=CC=C(O)C=C1

The same reaction in each source database:
- BiGG: Trans 4 Hydroxycinnamate C9H7O3 [model boundary] = Trans 4 Hydroxycinnamate C9H7O3 [extracellular]
- BiGG: Trans 4 Hydroxycinnamate C9H7O3 [periplasm] = Trans 4 Hydroxycinnamate C9H7O3 [extracellular]
- BiGG: Trans 4 Hydroxycinnamate C9H7O3 [cytosol] = Trans 4 Hydroxycinnamate C9H7O3 [mitochondrion]
- BiGG: Trans 4 Hydroxycinnamate C9H7O3 [cytosol] = Trans 4 Hydroxycinnamate C9H7O3 [periplasm]
- ModelSEED: 4-Coumarate [inside] = 4-Coumarate [outside]
- ModelSEED: 4-Coumarate [outside] = 4-Coumarate [inside]
- VMH: trans-4-coumarate [mitochondrion] => trans-4-coumarate [cytosol]

Names: EX T4hcinnm LPAREN e RPAREN; T4HCINNM transport via diffusion extracellular to periplasm; Transport of Trans-4-Coumarate, Mitochondrial; T4HCINNM transport via diffusion periplasm; T4HCINNM transport via diffusion (extracellular to periplasm); T4HCINNM transport via diffusion; T4HCINNMtex; T4HCINNM transport via diffusion (periplasm); T4HCINNMtpp

Source identifiers: BiGG EX_T4hcinnm_e, BiGG T4HCINNMtex, BiGG T4HCINNMtm, BiGG T4HCINNMtpp, ModelSEED rxn12812, ModelSEED rxn12813, VMH T4HCINNMtm
MetaNetX MNXR104662
